Ortholog: actin-assembly inducing protein
KEGG ortholog K16644
Symbol: actA

Functional classification
  KEGG Orthology (KO) > Brite Hierarchies > Protein families: signaling and cellular processes > Glycosaminoglycan binding proteins
  Glycosaminoglycan binding proteins > Heparan sulfate / Heparin > Microbial pathogens

References
  Alvarez-Dominguez C et al. Host cell heparan sulfate proteoglycans mediate attachment and entry of Listeria monocytogenes, and the listerial surface protein ActA is involved in heparan sulfate receptor recognition. Infect Immun 65:78-88 (1997) PMID:8975895
